Pathway figure: Distinct Peripheral Blood RNA Responses to Salmonella in Pigs Differing in Salmonella Shedding Levels: Intersection of IFNG, TLR and miRNA Pathways
Paper: Distinct Peripheral Blood RNA Responses to Salmonella in Pigs Differing in Salmonella Shedding Levels: Intersection of IFNG, TLR and miRNA Pathways. Ting-Hua Huang, et al. PLoS One. 2011;6(12):e28768. PMC3236216, F8
Automatic matches of the figure's words to Homo sapiens gene names (unchecked): IL1RN, IFNG, CD86, LGALS3, IL18, TNFSF10, TNFSF13, PTPRJ, CCR5, ABCA1, CYBB, SDCBP, RAB5C, NCF1, CD14, NCF4, PICALM, DSC2, CASP4, TXNDC12, MYD88, NFKBIZ, SOD2, ANKFY1, MX1, TXNRD1, SOCS3, CTSS, ATG3, CFD, RAB6A, AIF1, LCP2, MPZL1, ATP6V1C1, PTK2B, MCL1, IRS2, LYZ, GADD45A, CEBPB, SPI1, VAV1, TNFAIP6, ETV6, NR1H3, RELA, FES, LMO2, SDHC, KLF5, IRF9, ATF3, CEBPD, IRF3, ETS2

Caption: In this figure, all entity relationships (protein-protein binding, promoter binding by transcription factor, known regulatory relationship, and other relationships) are shown for all up-regulated genes in the PS animals that were shown to be regulated by one of these five genes in the Sub-Network Enrichment Analysis. Green lines indicate promoter binding evidence; blue lines indicate regulation evidence only; all links reported by PubMed literature were obtained using Pathway Studio® (Ariadne). Note the large number of genes in common among the IFNG, SPI1 and CEBPB regulons, as well as that miR-155 negatively regulates both SPI1 and CEBPB.
